# Transferred to 2.4.2.40
EC 2.4.1.204
Class: Transferases > Glycosyltransferases > Hexosyltransferases

[Comment]
* Transferred entry: zeatin O-beta-D-xylosyltransferase. Now EC 2.4.2.40, zeatin O-beta-D-xylosyltransferase

[History]
* EC 2.4.1.204 created 1992, deleted 2003
